H1f6 (MGI:MGI:1888530)
GO-CAM causal activity model. Organism: Mus musculus.

Annotated activities:
- H1f6 has DNA binding [PMID 15562002]
- H1f6 acts causally upstream of or within flagellated sperm motility [PMID 15685642]
- H1f6 acts causally upstream of or within binding of sperm to zona pellucida [PMID 15685642]
- H1f6 acts causally upstream of or within spermatogenesis [PMID 15051954]
Other statements:
- H1f6 (located in condensed nuclear chromosome (part of spermatocyte)) [PMID 18316482]
- H1f6 (located in intracellular anatomical structure (part of testis)) [PMID 18283110]